MNXR193115: reaction in the MetaNetX namespace

Reaction: an apo-[c-type cytochrome] with a dislufide bridge (MNXM1133994) + a CcmG protein with reduced cysteine residues (MNXM1134750) = a CcmG protein with an internal disulfide bridge (MNXM1134612) + an apo-[c-type cytochrome] with reduced L-cysteine residues (MNXM167074)
Mass and charge balanced.
Compounds:
- an apo-[c-type cytochrome] with a dislufide bridge (MNXM1133994; metacycM:Apocytochromes-c-Disulfide), C16H19N7O6S2*4, charge 0, SMILES [*]N[C@H]1CSSC[C@@H](C(=O)N[C@@H](CC2=CNC=N2)C(=O)O[*])NC(=O)C([*])NC(=O)[C@H]([*])NC1=O
- a CcmG protein with reduced cysteine residues (MNXM1134750; metacycM:Reduced-CcmG-Proteins), C10H14N4O4S2*4, charge 0, SMILES [*]NC(CS)C(=O)NC([*])C(=O)NC([*])C(=O)NC(CS)C([*])=O
- a CcmG protein with an internal disulfide bridge (MNXM1134612; metacycM:Oxidized-CcmG-Proteins), C10H12N4O4S2*4, charge 0, SMILES [*]NC1CSSCC(C([*])=O)NC(=O)C([*])NC(=O)C([*])NC1=O
- an apo-[c-type cytochrome] with reduced L-cysteine residues (MNXM167074; metacycM:Apocytochromes-c), C16H21N7O6S2*4, charge 0, SMILES [*]N[C@@H](CS)C(=O)N[C@@H]([*])C(=O)NC([*])C(=O)N[C@@H](CS)C(=O)N[C@@H](CC1=CNC=N1)C(=O)O[*]
EC numbers: 1.8.4

The same reaction in each source database:
- MetaCyc RXN-21421: a CcmG protein with an internal disulfide bridge + an apo-[c-type cytochrome] with reduced L-cysteine residues <= a CcmG protein with reduced cysteine residues + an apo-[c-type cytochrome] with a dislufide bridge
